Organism: Blochmanniella pennsylvanica (strain BPEN)

Sub-pathway: ADP-L-glycero-beta-D-manno-heptose from D-glycero-beta-D-manno-heptose 7-phosphate
Step 1 of 4: Bifunctional protein HldE, gene hldE (BPEN_065), UniProt Q493X3, EC 2.7.1.167, 2.7.7.70
  D-glycero-beta-D-manno-heptose 7-phosphate + ATP = D-glycero-beta-D-manno-heptose 1,7-bisphosphate + ADP + H(+) [RHEA:27473]
  D-glycero-beta-D-manno-heptose 1-phosphate + ATP + H(+) = ADP-D-glycero-beta-D-manno-heptose + diphosphate [RHEA:27465]
  Function: Catalyzes the phosphorylation of D-glycero-D-manno-heptose 7-phosphate at the C-1 position to selectively form D-glycero-beta-D-manno-heptose-1,7-bisphosphate.
  Function: Catalyzes the ADP transfer from ATP to D-glycero-beta-D-manno-heptose 1-phosphate, yielding ADP-D-glycero-beta-D-manno-heptose.
  Evidence for the pathway: by sequence model
Step 3 of 4: Bifunctional protein HldE, gene hldE (BPEN_065), UniProt Q493X3, EC 2.7.1.167, 2.7.7.70
  D-glycero-beta-D-manno-heptose 7-phosphate + ATP = D-glycero-beta-D-manno-heptose 1,7-bisphosphate + ADP + H(+) [RHEA:27473]
  D-glycero-beta-D-manno-heptose 1-phosphate + ATP + H(+) = ADP-D-glycero-beta-D-manno-heptose + diphosphate [RHEA:27465]
  Evidence for the pathway: by sequence model

Pathway: ADP-L-glycero-beta-D-manno-heptose biosynthesis (nucleotide-sugar biosynthesis) in Blochmanniella pennsylvanica (strain BPEN).
